Regulon: NtrC regulon
Organism: Hahella chejuensis KCTC 2396
Source: RegPrecise 3
Regulator type: Transcription factor
Regulation mode: activator (repressor)
Size: 10 genes in 4 operons
Method: comparative genomics reconstruction; positions are relative to the first gene's start codon
Biological process: Nitrogen assimilation
Effector: Phosphorylated NtrB, signal histidine kinase
Regulator family: Fis
Regulator locus tag: HCH_01033
Regulog: NtrC - Oceanospirillales/Alteromonadales

Regulated operons:
- ntrB-ntrC. Site: CGCACCAAAAAAGAGCA at -241 (score 4.8). Genes: ntrB (HCH_01034): Nitrogen regulation protein NR(II) (EC 2.7.3.-); ntrC (HCH_01033): Nitrogen regulation protein NR(I), Fis family.
- urtA-urtB-urtC-urtD-urtE. Site: TGCACCGCTTTGGTTCA at -256 (score 4.7). Genes: urtA (HCH_04519): Urea ABC transporter, substrate-binding component; urtB (HCH_04517): Urea ABC transporter, permease component 1; urtC (HCH_04516): Urea ABC transporter, permease component 2; urtD (HCH_04515): Urea ABC transporter, ATP-binding component 1; urtE (HCH_04514): Urea ABC transporter, ATP-binding component 2.
- glnK-amtB. Sites: TGCACAAAATTTGTGCA at -265 (score 5.1); TGCGCTATAATTGTGCC at -193 (score 4.7). Genes: glnK (HCH_06398): Nitrogen regulatory protein P-II; amtB (HCH_06399): Ammonium transporter.
- glnA. Site: GGCACCAACTTGGTGCA at -287 (score 5.1). Genes: glnA (HCH_01036): Glutamine synthetase type I (EC 6.3.1.2).
